Organism: Homo sapiens

Regulation collected from pathway and interaction resources:
- Signalling regulators without a cited paper, each activates [this gene product]: PPARA, PPARD, RXRA, RXRB, RXRG [Wang]
- AR (Androgen receptor) regulates transcription of [this gene product] [HTRIdb; PMID 20610535]
- Binding partners, no direction known: SMURF2 [HPRD, SPIKE; PMID 15231748]

Intercellular roles and location: intracellular

Target: ACOX3
Identifier: O15254
Protein name: Peroxisomal acyl-coenzyme A oxidase 3